One subsystem of Published model iMO1056, a genome-scale metabolic model of Pseudomonas aeruginosa PAO1: 6 reactions and 3 genes.
The model file names no subsystems; reactions are grouped by the subsystem or pathway that their identifiers have in BiGG, VMH, KEGG or MetaCyc, so a group may be only a fragment of its pathway.

- 3-Phospho-D-glycerate + NAD+ → 3-Phosphohydroxypyruvate + H+ + NADH in the cytosol. phosphoglycerate dehydrogenase (EC 1.1.1.95), no gene assigned.
- 3-Phosphohydroxypyruvate + L-Glutamate → 2-Oxoglutarate + O-Phospho-L-serine in the cytosol. phosphoserine transaminase (EC 2.6.1.52), no gene assigned.
- H2O + O-Phospho-L-serine → Phosphate + L-Serine in the cytosol. phosphoserine phosphatase (L-serine) (EC 3.1.3.3), no gene assigned.
- L-Serine → Ammonium + Pyruvate in the cytosol. L-serine deaminase (EC 4.3.1.15, 4.3.1.17, 4.3.1.19), encoded by sdaA or sdaB.
- D-Serine → Ammonium + Pyruvate in the cytosol. D-serine deaminase (EC 4.3.1.18), encoded by dsdA.
- NAD+ + L-Threonine → L-2-Amino-3-oxobutanoate + H+ + NADH in the cytosol. L-threonine dehydrogenase (w/ AOBUTDs) (EC 1.1.1.103), no gene assigned.

Subsystem: Glycine and Serine Metabolism